MNXR193040: reaction in the MetaNetX namespace

Reaction: UDP + beta-D-Glc-(1->6)-beta-D-Glc-(1->4)-6-O-acetyl-beta-D-Glc-(1->4)-beta-D-Glc-(1->3)-alpha-D-Gal-diphosphoundecaprenol + H(+) = D-Glc-(1->4)-6-O-acetyl-beta-D-Glc-(1->4)-beta-D-Glc-(1->3)-alpha-D-Gal-PP-Und + UDP-alpha-D-glucose
Mass and charge balanced.
EC numbers: 2.4.1

The same reaction in each source database:
- MetaCyc RXN-21326: UDP-alpha-D-glucose + D-Glc-(1->4)-6-O-acetyl-beta-D-Glc-(1->4)-beta-D-Glc-(1->3)-alpha-D-Gal-PP-Und => beta-D-Glc-(1->6)-beta-D-Glc-(1->4)-6-O-acetyl-beta-D-Glc-(1->4)-beta-D-Glc-(1->3)-alpha-D-Gal-diphosphoundecaprenol + UDP + H+
